MNXR175691: R225-RXN.c

Reaction: hydrogen sulfide + 7-oxoheptanoic acid = 7-Mercaptoheptanoic acid + H2O
Not balanced or not checked.
Compounds:
- hydrogen sulfide (MNXM1366460; chebi:29919), HS, charge -1, SMILES [H][S-]
- 7-oxoheptanoic acid (MNXM4423; chebi:80588), C7H12O3, charge 0, SMILES O=CCCCCCC(=O)O
- 7-Mercaptoheptanoic acid (MNXM5029; chebi:80591), C7H14O2S, charge 0, SMILES O=C(O)CCCCCCS
- H2O (WATER; mnx:WATER), H2O, charge 0, SMILES [H]O[H]

The same reaction in each source database:
- ModelSEED rxn20684 (R225-RXN.c): 3 H+ + H2S + 7-oxoheptanoic acid = H2O + 7-mercaptoheptanoic acid
